Kinetic measurements of one enzymatic reaction
Lactobacillus casei: carboxylesterase (EC 3.1.1.1), Q8KT44. Source: Intracellular esterase from Lactobacillus casei LILA: nucleotide sequencing, purification, and characterization (PMID 12741535).
  - forward direction; recombinant; pH 5.5, 25 °C; Km(Propyl acetate) 0.006 M, Vmax 2.333e-05 mol s^-1 g^-1, concentration(unknown compound) 0.00017 to 0.0022 mg/ml, Vmax/Km(Propyl acetate) 0.003833 l g^-1 s^-1, concentration(Propyl acetate) 0.001 to 0.3 M
Lactobacillus helveticus: arylesterase (EC 3.1.1.2), estA (Q9LAH7). Source: Nucleotide sequencing, purification, and biochemical properties of an arylesterase from Lactobacillus casei LILA (PMID 12939078).
  - forward direction; recombinant; pH 7.5, 30 °C; concentration(Propyl acetate) 0.001 to 0.3 M, Vmax 8e-05 mol s^-1 g^-1, Km(Propyl acetate) 0.082 M, concentration(unknown compound) 6.4e-05 to 0.003 mg/ml, Vmax/Km(Propyl acetate) 0.0009833 l g^-1 s^-1

Reaction: H2O + Propyl acetate <-> Acetate + 1-Propanol (SABIO-RK)
MetaNetX Reaction: MNXR129834